Pathway figure: Molecular mechanism of ERF3, SR4, DRM6-1, CHL1, NRL1, PM1, DMP2 and their role in resistance to P
Paper: Molecular Mechanisms Underlying Defense Responses of Potato (Solanum tuberosum L.) to Environmental Stress and CRISPR/Cas-Mediated Engineering of Stress Tolerance. Maxim Sutula, et al. Plants (Basel). 2025 Jul;14(13). PMC12252150, F2
Candidate Homo sapiens genes, from OCR of the figure and alias matching: NRL, SWAP70, NPR1

Caption: Molecular mechanism of ERF3, SR4, DRM6-1, CHL1, NRL1, PM1, DMP2 and their role in resistance to P. infestans. Wild type potato (left panel), which negatively regulates the expression of defense-related genes: ERF3—suppresses defense gene activation downstream of ethylene signaling (ISC1); SR4—represses SA-mediated pathways by inhibiting EDS1 and NDR1; DMR6-1—hydroxylates SA (SA5H), attenuating SA accumulation; CHL1—BR-responsive transcription factor that downregulates immunity under pathogen effector-triggered brassinosteroid signaling; NRL1—mediates proteasomal degradation of the immune regulator SWAP70; and PM1—suppresses PRR signaling at the plasma membrane and negatively modulates the expression of defense-related genes, including StPR1, StPR5, StWRKY7, and StWRKY8. These mechanisms weaken the immune response and facilitate pathogen colonization. StDMP2 encodes an ER-localized DUF679 membrane protein that maintains endoplasmic reticulum (ER) homeostasis and facilitates proper folding and stabilization of immune receptors, such as PRRs and NDR1, thereby enhancing pattern-triggered immunity and hypersensitive response upon Phytophthora recognition. CRISPR/Cas9 knockouts (right panel) of these genes relieve transcriptional repression or eliminate enzymatic activities, resulting in enhanced SA signaling, increased expression of WRKY and pathogenesis-related genes (PR1, PR5), stabilization of immune regulators, and improved recognition of pathogen-associated molecular patterns. By contrast, CRISPR/Cas9-mediated loss-of-function of DMP2 compromises ERQC, reduces PRR and NDR1 accumulation, attenuates immune signaling, and increases susceptibility to P. infestans
